One subsystem of Chang2011_MetabolicNetworkReconstruction_ChlamydomonasReinhardtii (BioModels MODEL1106200000), a genome-scale metabolic model of Chlamydomonas reinhardtii: 348 reactions and 49 genes (part 5 of 5).

268. 1,2-diacyl-sn-glycerol acylhydrolase (18:1(9Z)/18:1(9Z))
   1,2-Diacyl-sn-glycerol (1,2-di-(9Z)-octadecenoyl, 18:1(9Z)/18:1(9Z)) + H2O -> H+ + 1-monoacylglycerol (18:1(9Z)) + octadecenoate (18:1(9Z))  (cytosol)
   Genes: CRv4_Au5.s1.g1020.t1 or CRv4_Au5.s1.g2116.t1 or CRv4_Au5.s14.g5292.t1 or CRv4_Au5.s14.g5372.t1 or CRv4_Au5.s2.g9351.t1 or CRv4_Au5.s3.g11014.t1 or CRv4_Au5.s5.g12039.t1 or CRv4_Au5.s6.g12901.t1 or CRv4_Au5.s7.g13939.t1 or CRv4_Au5.s27.g10015.t1

269. diacylglycerol kinase (18:1(9Z)/18:1(9Z))
   1,2-Diacyl-sn-glycerol (1,2-di-(9Z)-octadecenoyl, 18:1(9Z)/18:1(9Z)) + ATP -> ADP + H+ + 1,2-di-(9Z)-octadecenoyl-sn-glycerol 3-phosphate  (cytosol)
   Genes: CRv4_Au5.s7.g13684.t1

270. phospholipid: diacylglycerol acyltransferase (18:1(9Z))
   1,2-Diacyl-sn-glycerol (1-hexadecanoyl,2-(11Z)-octadecenoyl, 16:0/18:1(11Z)) + 1,2-di-(9Z)-octadecenoyl-sn-glycerol 3-phosphate -> 1-octadec-9-enoyl-sn-glycerol 3-phosphate + Triacylglycerol (16:0/18:1(11Z)/18:1(9Z))  (cytosol)
   Genes: CRv4_Au5.s2.g8928.t1

271. phospholipid: diacylglycerol acyltransferase (18:1(9Z))
   1,2-Diacyl-sn-glycerol (1-hexadecanoyl,2-(9Z)-octadecenoyl, 16:0/18:1(9Z)) + 1,2-di-(9Z)-octadecenoyl-sn-glycerol 3-phosphate -> 1-octadec-9-enoyl-sn-glycerol 3-phosphate + Triacylglycerol (16:0/18:1(9Z)/18:1(9Z))  (cytosol)
   Genes: CRv4_Au5.s2.g8928.t1

272. phospholipid: diacylglycerol acyltransferase (18:1(9Z))
   1,2-Diacyl-sn-glycerol (1-octadecanoyl,2-(9Z)-octadecenoyl, 18:0/18:1(9Z)) + 1,2-di-(9Z)-octadecenoyl-sn-glycerol 3-phosphate -> 1-octadec-9-enoyl-sn-glycerol 3-phosphate + Triacylglycerol (18:0/18:1(9Z)/18:1(9Z))  (cytosol)
   Genes: CRv4_Au5.s2.g8928.t1

273. phospholipid: diacylglycerol acyltransferase (18:1(9Z))
   1,2-Diacyl-sn-glycerol (1,2-di-(11Z)-octadecenoyl, 18:1(11Z)/18:1(11Z)) + 1,2-di-(9Z)-octadecenoyl-sn-glycerol 3-phosphate -> 1-octadec-9-enoyl-sn-glycerol 3-phosphate + Triacylglycerol (18:1(11Z)/18:1(11Z)/18:1(9Z))  (cytosol)
   Genes: CRv4_Au5.s2.g8928.t1

274. phospholipid: diacylglycerol acyltransferase (18:1(9Z))
   1,2-Diacyl-sn-glycerol (1-(11Z)-octadecenoyl,2-(9Z)-octadecenoyl, 18:1(11Z)/18:1(9Z)) + 1,2-di-(9Z)-octadecenoyl-sn-glycerol 3-phosphate -> 1-octadec-9-enoyl-sn-glycerol 3-phosphate + Triacylglycerol (18:1(11Z)/18:1(9Z)/18:1(9Z))  (cytosol)
   Genes: CRv4_Au5.s2.g8928.t1

275. phospholipid: diacylglycerol acyltransferase (18:1(9Z))
   1,2-Diacyl-sn-glycerol (1-(9Z)-octadecenoyl,2-(11Z)-octadecenoyl, 18:1(9Z)/18:1(11Z)) + 1,2-di-(9Z)-octadecenoyl-sn-glycerol 3-phosphate -> 1-octadec-9-enoyl-sn-glycerol 3-phosphate + Triacylglycerol (18:1(9Z)/18:1(11Z)/18:1(9Z))  (cytosol)
   Genes: CRv4_Au5.s2.g8928.t1

276. phospholipid: diacylglycerol acyltransferase (18:1(9Z))
   1,2-Diacyl-sn-glycerol (1,2-di-(9Z)-octadecenoyl, 18:1(9Z)/18:1(9Z)) + 1,2-di-(9Z)-octadecenoyl-sn-glycerol 3-phosphate -> 1-octadec-9-enoyl-sn-glycerol 3-phosphate + Triacylglycerol (18:1(9Z)/18:1(9Z)/18:1(9Z))  (cytosol)
   Genes: CRv4_Au5.s2.g8928.t1

277. phospholipid: diacylglycerol acyltransferase (16:0)
   1,2-Diacyl-sn-glycerol (1,2-di-(9Z)-octadecenoyl, 18:1(9Z)/18:1(9Z)) + 1-(11Z)-octadecenoyl,2-hexadecanoyl-sn-glycerol 3-phosphate -> 1-octadec-11-enoyl-sn-glycerol 3-phosphate + Triacylglycerol (18:1(9Z)/18:1(9Z)/16:0)  (cytosol)
   Genes: CRv4_Au5.s2.g8928.t1

278. phospholipid: diacylglycerol acyltransferase (16:0)
   1,2-Diacyl-sn-glycerol (1,2-di-(9Z)-octadecenoyl, 18:1(9Z)/18:1(9Z)) + 1-(9Z)-octadecenoyl,2-hexadecanoyl-sn-glycerol 3-phosphate -> 1-octadec-9-enoyl-sn-glycerol 3-phosphate + Triacylglycerol (18:1(9Z)/18:1(9Z)/16:0)  (cytosol)
   Genes: CRv4_Au5.s2.g8928.t1

279. phospholipid: diacylglycerol acyltransferase (18:1(11Z))
   1,2-Diacyl-sn-glycerol (1,2-di-(9Z)-octadecenoyl, 18:1(9Z)/18:1(9Z)) + 1-hexadecanoyl,2-(11Z)-octadecenoyl-sn-glycerol 3-phosphate -> 1-hexadecanoyl-sn-glycerol 3-phosphate + Triacylglycerol (18:1(9Z)/18:1(9Z)/18:1(11Z))  (cytosol)
   Genes: CRv4_Au5.s2.g8928.t1

280. 1-hexadecanoyl-sn-glycerol 3-phosphate O-acyltransferase ((9Z)-C18:1) (CoA substrate)
   1-hexadecanoyl-sn-glycerol 3-phosphate + (9Z)-octadecenoyl-coa -> Coenzyme A + 1-hexadecanoyl,2-(9Z)-octadecenoyl-sn-glycerol 3-phosphate  (cytosol)
   Genes: CRv4_Au5.s2.g9504.t1

281. phosphatidate phosphatase (16:0/18:1(9Z))
   H2O + 1-hexadecanoyl,2-(9Z)-octadecenoyl-sn-glycerol 3-phosphate -> 1,2-Diacyl-sn-glycerol (1-hexadecanoyl,2-(9Z)-octadecenoyl, 16:0/18:1(9Z)) + Phosphate  (cytosol)

282. diacylglycerol kinase (16:0/18:1(9Z))
   1,2-Diacyl-sn-glycerol (1-hexadecanoyl,2-(9Z)-octadecenoyl, 16:0/18:1(9Z)) + ATP -> ADP + H+ + 1-hexadecanoyl,2-(9Z)-octadecenoyl-sn-glycerol 3-phosphate  (cytosol)
   Genes: CRv4_Au5.s7.g13684.t1

283. phospholipid: diacylglycerol acyltransferase (18:1(9Z))
   1,2-Diacyl-sn-glycerol (1-hexadecanoyl,2-(11Z)-octadecenoyl, 16:0/18:1(11Z)) + 1-hexadecanoyl,2-(9Z)-octadecenoyl-sn-glycerol 3-phosphate -> 1-hexadecanoyl-sn-glycerol 3-phosphate + Triacylglycerol (16:0/18:1(11Z)/18:1(9Z))  (cytosol)
   Genes: CRv4_Au5.s2.g8928.t1

284. phospholipid: diacylglycerol acyltransferase (18:1(9Z))
   1,2-Diacyl-sn-glycerol (1-hexadecanoyl,2-(9Z)-octadecenoyl, 16:0/18:1(9Z)) + 1-hexadecanoyl,2-(9Z)-octadecenoyl-sn-glycerol 3-phosphate -> 1-hexadecanoyl-sn-glycerol 3-phosphate + Triacylglycerol (16:0/18:1(9Z)/18:1(9Z))  (cytosol)
   Genes: CRv4_Au5.s2.g8928.t1

285. phospholipid: diacylglycerol acyltransferase (18:1(9Z))
   1,2-Diacyl-sn-glycerol (1-octadecanoyl,2-(9Z)-octadecenoyl, 18:0/18:1(9Z)) + 1-hexadecanoyl,2-(9Z)-octadecenoyl-sn-glycerol 3-phosphate -> 1-hexadecanoyl-sn-glycerol 3-phosphate + Triacylglycerol (18:0/18:1(9Z)/18:1(9Z))  (cytosol)
   Genes: CRv4_Au5.s2.g8928.t1

286. phospholipid: diacylglycerol acyltransferase (18:1(9Z))
   1,2-Diacyl-sn-glycerol (1,2-di-(11Z)-octadecenoyl, 18:1(11Z)/18:1(11Z)) + 1-hexadecanoyl,2-(9Z)-octadecenoyl-sn-glycerol 3-phosphate -> 1-hexadecanoyl-sn-glycerol 3-phosphate + Triacylglycerol (18:1(11Z)/18:1(11Z)/18:1(9Z))  (cytosol)
   Genes: CRv4_Au5.s2.g8928.t1

287. phospholipid: diacylglycerol acyltransferase (18:1(9Z))
   1,2-Diacyl-sn-glycerol (1-(11Z)-octadecenoyl,2-(9Z)-octadecenoyl, 18:1(11Z)/18:1(9Z)) + 1-hexadecanoyl,2-(9Z)-octadecenoyl-sn-glycerol 3-phosphate -> 1-hexadecanoyl-sn-glycerol 3-phosphate + Triacylglycerol (18:1(11Z)/18:1(9Z)/18:1(9Z))  (cytosol)
   Genes: CRv4_Au5.s2.g8928.t1

288. phospholipid: diacylglycerol acyltransferase (18:1(9Z))
   1,2-Diacyl-sn-glycerol (1-(9Z)-octadecenoyl,2-(11Z)-octadecenoyl, 18:1(9Z)/18:1(11Z)) + 1-hexadecanoyl,2-(9Z)-octadecenoyl-sn-glycerol 3-phosphate -> 1-hexadecanoyl-sn-glycerol 3-phosphate + Triacylglycerol (18:1(9Z)/18:1(11Z)/18:1(9Z))  (cytosol)
   Genes: CRv4_Au5.s2.g8928.t1

289. phospholipid: diacylglycerol acyltransferase (18:1(9Z))
   1,2-Diacyl-sn-glycerol (1,2-di-(9Z)-octadecenoyl, 18:1(9Z)/18:1(9Z)) + 1-hexadecanoyl,2-(9Z)-octadecenoyl-sn-glycerol 3-phosphate -> 1-hexadecanoyl-sn-glycerol 3-phosphate + Triacylglycerol (18:1(9Z)/18:1(9Z)/18:1(9Z))  (cytosol)
   Genes: CRv4_Au5.s2.g8928.t1

290. phospholipid: diacylglycerol acyltransferase (16:0)
   1,2-Diacyl-sn-glycerol (1-hexadecanoyl,2-(9Z)-octadecenoyl, 16:0/18:1(9Z)) + 1-(11Z)-octadecenoyl,2-hexadecanoyl-sn-glycerol 3-phosphate -> 1-octadec-11-enoyl-sn-glycerol 3-phosphate + Triacylglycerol (16:0/18:1(9Z)/16:0)  (cytosol)
   Genes: CRv4_Au5.s2.g8928.t1

291. phospholipid: diacylglycerol acyltransferase (16:0)
   1,2-Diacyl-sn-glycerol (1-hexadecanoyl,2-(9Z)-octadecenoyl, 16:0/18:1(9Z)) + 1-(9Z)-octadecenoyl,2-hexadecanoyl-sn-glycerol 3-phosphate -> 1-octadec-9-enoyl-sn-glycerol 3-phosphate + Triacylglycerol (16:0/18:1(9Z)/16:0)  (cytosol)
   Genes: CRv4_Au5.s2.g8928.t1

292. phospholipid: diacylglycerol acyltransferase (18:1(11Z))
   1,2-Diacyl-sn-glycerol (1-hexadecanoyl,2-(9Z)-octadecenoyl, 16:0/18:1(9Z)) + 1-hexadecanoyl,2-(11Z)-octadecenoyl-sn-glycerol 3-phosphate -> 1-hexadecanoyl-sn-glycerol 3-phosphate + Triacylglycerol (16:0/18:1(9Z)/18:1(11Z))  (cytosol)
   Genes: CRv4_Au5.s2.g8928.t1

293. phospholipid: diacylglycerol acyltransferase (18:1(11Z))
   1,2-Diacyl-sn-glycerol (1-hexadecanoyl,2-(9Z)-octadecenoyl, 16:0/18:1(9Z)) + 1-(11Z)-octadecenoyl,2-(11Z)-octadecenoyl-sn-glycerol 3-phosphate -> 1-octadec-11-enoyl-sn-glycerol 3-phosphate + Triacylglycerol (16:0/18:1(9Z)/18:1(11Z))  (cytosol)
   Genes: CRv4_Au5.s2.g8928.t1

294. phospholipid: diacylglycerol acyltransferase (18:1(11Z))
   1,2-Diacyl-sn-glycerol (1-hexadecanoyl,2-(9Z)-octadecenoyl, 16:0/18:1(9Z)) + 1-(9Z)-octadecenoyl,2-(11Z)-octadecenoyl-sn-glycerol 3-phosphate -> 1-octadec-9-enoyl-sn-glycerol 3-phosphate + Triacylglycerol (16:0/18:1(9Z)/18:1(11Z))  (cytosol)
   Genes: CRv4_Au5.s2.g8928.t1

295. phospholipid: diacylglycerol acyltransferase (18:1(9Z))
   1,2-Diacyl-sn-glycerol (1-hexadecanoyl,2-(9Z)-octadecenoyl, 16:0/18:1(9Z)) + 1-octadecanoyl,2-(9Z)-octadecenoyl-sn-glycerol 3-phosphate -> 1-octadecanoyl-sn-glycerol 3-phosphate + Triacylglycerol (16:0/18:1(9Z)/18:1(9Z))  (cytosol)
   Genes: CRv4_Au5.s2.g8928.t1

296. 1-octadecanoyl-sn-glycerol 3-phosphate O-acyltransferase ((9Z)-C18:1) (CoA substrate)
   1-octadecanoyl-sn-glycerol 3-phosphate + (9Z)-octadecenoyl-coa -> Coenzyme A + 1-octadecanoyl,2-(9Z)-octadecenoyl-sn-glycerol 3-phosphate  (cytosol)
   Genes: CRv4_Au5.s2.g9504.t1

297. phosphatidate phosphatase (18:0/18:1(9Z))
   H2O + 1-octadecanoyl,2-(9Z)-octadecenoyl-sn-glycerol 3-phosphate -> 1,2-Diacyl-sn-glycerol (1-octadecanoyl,2-(9Z)-octadecenoyl, 18:0/18:1(9Z)) + Phosphate  (cytosol)

298. diacylglycerol kinase (18:0/18:1(9Z))
   1,2-Diacyl-sn-glycerol (1-octadecanoyl,2-(9Z)-octadecenoyl, 18:0/18:1(9Z)) + ATP -> ADP + H+ + 1-octadecanoyl,2-(9Z)-octadecenoyl-sn-glycerol 3-phosphate  (cytosol)
   Genes: CRv4_Au5.s7.g13684.t1

299. phospholipid: diacylglycerol acyltransferase (18:1(9Z))
   1,2-Diacyl-sn-glycerol (1-hexadecanoyl,2-(11Z)-octadecenoyl, 16:0/18:1(11Z)) + 1-octadecanoyl,2-(9Z)-octadecenoyl-sn-glycerol 3-phosphate -> 1-octadecanoyl-sn-glycerol 3-phosphate + Triacylglycerol (16:0/18:1(11Z)/18:1(9Z))  (cytosol)
   Genes: CRv4_Au5.s2.g8928.t1

300. phospholipid: diacylglycerol acyltransferase (18:1(9Z))
   1,2-Diacyl-sn-glycerol (1-octadecanoyl,2-(9Z)-octadecenoyl, 18:0/18:1(9Z)) + 1-octadecanoyl,2-(9Z)-octadecenoyl-sn-glycerol 3-phosphate -> 1-octadecanoyl-sn-glycerol 3-phosphate + Triacylglycerol (18:0/18:1(9Z)/18:1(9Z))  (cytosol)
   Genes: CRv4_Au5.s2.g8928.t1

301. phospholipid: diacylglycerol acyltransferase (18:1(9Z))
   1,2-Diacyl-sn-glycerol (1,2-di-(11Z)-octadecenoyl, 18:1(11Z)/18:1(11Z)) + 1-octadecanoyl,2-(9Z)-octadecenoyl-sn-glycerol 3-phosphate -> 1-octadecanoyl-sn-glycerol 3-phosphate + Triacylglycerol (18:1(11Z)/18:1(11Z)/18:1(9Z))  (cytosol)
   Genes: CRv4_Au5.s2.g8928.t1

302. phospholipid: diacylglycerol acyltransferase (18:1(9Z))
   1,2-Diacyl-sn-glycerol (1-(11Z)-octadecenoyl,2-(9Z)-octadecenoyl, 18:1(11Z)/18:1(9Z)) + 1-octadecanoyl,2-(9Z)-octadecenoyl-sn-glycerol 3-phosphate -> 1-octadecanoyl-sn-glycerol 3-phosphate + Triacylglycerol (18:1(11Z)/18:1(9Z)/18:1(9Z))  (cytosol)
   Genes: CRv4_Au5.s2.g8928.t1

303. phospholipid: diacylglycerol acyltransferase (18:1(9Z))
   1,2-Diacyl-sn-glycerol (1-(9Z)-octadecenoyl,2-(11Z)-octadecenoyl, 18:1(9Z)/18:1(11Z)) + 1-octadecanoyl,2-(9Z)-octadecenoyl-sn-glycerol 3-phosphate -> 1-octadecanoyl-sn-glycerol 3-phosphate + Triacylglycerol (18:1(9Z)/18:1(11Z)/18:1(9Z))  (cytosol)
   Genes: CRv4_Au5.s2.g8928.t1

304. phospholipid: diacylglycerol acyltransferase (18:1(9Z))
   1,2-Diacyl-sn-glycerol (1,2-di-(9Z)-octadecenoyl, 18:1(9Z)/18:1(9Z)) + 1-octadecanoyl,2-(9Z)-octadecenoyl-sn-glycerol 3-phosphate -> 1-octadecanoyl-sn-glycerol 3-phosphate + Triacylglycerol (18:1(9Z)/18:1(9Z)/18:1(9Z))  (cytosol)
   Genes: CRv4_Au5.s2.g8928.t1

305. phospholipid: diacylglycerol acyltransferase (16:0)
   1,2-Diacyl-sn-glycerol (1-octadecanoyl,2-(9Z)-octadecenoyl, 18:0/18:1(9Z)) + 1-(11Z)-octadecenoyl,2-hexadecanoyl-sn-glycerol 3-phosphate -> 1-octadec-11-enoyl-sn-glycerol 3-phosphate + Triacylglycerol (18:0/18:1(9Z)/16:0)  (cytosol)
   Genes: CRv4_Au5.s2.g8928.t1

306. phospholipid: diacylglycerol acyltransferase (16:0)
   1,2-Diacyl-sn-glycerol (1-octadecanoyl,2-(9Z)-octadecenoyl, 18:0/18:1(9Z)) + 1-(9Z)-octadecenoyl,2-hexadecanoyl-sn-glycerol 3-phosphate -> 1-octadec-9-enoyl-sn-glycerol 3-phosphate + Triacylglycerol (18:0/18:1(9Z)/16:0)  (cytosol)
   Genes: CRv4_Au5.s2.g8928.t1

307. phospholipid: diacylglycerol acyltransferase (18:1(11Z))
   1,2-Diacyl-sn-glycerol (1-octadecanoyl,2-(9Z)-octadecenoyl, 18:0/18:1(9Z)) + 1-hexadecanoyl,2-(11Z)-octadecenoyl-sn-glycerol 3-phosphate -> 1-hexadecanoyl-sn-glycerol 3-phosphate + Triacylglycerol (18:0/18:1(9Z)/18:1(11Z))  (cytosol)
   Genes: CRv4_Au5.s2.g8928.t1

308. phospholipid: diacylglycerol acyltransferase (18:1(11Z))
   1,2-Diacyl-sn-glycerol (1-octadecanoyl,2-(9Z)-octadecenoyl, 18:0/18:1(9Z)) + 1-(11Z)-octadecenoyl,2-(11Z)-octadecenoyl-sn-glycerol 3-phosphate -> 1-octadec-11-enoyl-sn-glycerol 3-phosphate + Triacylglycerol (18:0/18:1(9Z)/18:1(11Z))  (cytosol)
   Genes: CRv4_Au5.s2.g8928.t1

309. phospholipid: diacylglycerol acyltransferase (18:1(11Z))
   1,2-Diacyl-sn-glycerol (1-octadecanoyl,2-(9Z)-octadecenoyl, 18:0/18:1(9Z)) + 1-(9Z)-octadecenoyl,2-(11Z)-octadecenoyl-sn-glycerol 3-phosphate -> 1-octadec-9-enoyl-sn-glycerol 3-phosphate + Triacylglycerol (18:0/18:1(9Z)/18:1(11Z))  (cytosol)
   Genes: CRv4_Au5.s2.g8928.t1

310. phospholipid: diacylglycerol acyltransferase (18:1(11Z))
   1,2-Diacyl-sn-glycerol (1,2-di-(9Z)-octadecenoyl, 18:1(9Z)/18:1(9Z)) + 1-(11Z)-octadecenoyl,2-(11Z)-octadecenoyl-sn-glycerol 3-phosphate -> 1-octadec-11-enoyl-sn-glycerol 3-phosphate + Triacylglycerol (18:1(9Z)/18:1(9Z)/18:1(11Z))  (cytosol)
   Genes: CRv4_Au5.s2.g8928.t1

311. phospholipid: diacylglycerol acyltransferase (18:1(11Z))
   1,2-Diacyl-sn-glycerol (1,2-di-(9Z)-octadecenoyl, 18:1(9Z)/18:1(9Z)) + 1-(9Z)-octadecenoyl,2-(11Z)-octadecenoyl-sn-glycerol 3-phosphate -> 1-octadec-9-enoyl-sn-glycerol 3-phosphate + Triacylglycerol (18:1(9Z)/18:1(9Z)/18:1(11Z))  (cytosol)
   Genes: CRv4_Au5.s2.g8928.t1

312. phospholipid: diacylglycerol acyltransferase (18:1(9Z))
   1,2-Diacyl-sn-glycerol (1,2-di-(9Z)-octadecenoyl, 18:1(9Z)/18:1(9Z)) + 1-(11Z)-octadecenoyl,2-(9Z)-octadecenoyl-sn-glycerol 3-phosphate -> 1-octadec-11-enoyl-sn-glycerol 3-phosphate + Triacylglycerol (18:1(9Z)/18:1(9Z)/18:1(9Z))  (cytosol)
   Genes: CRv4_Au5.s2.g8928.t1

313. phospholipid: diacylglycerol acyltransferase (18:1(11Z))
   1,2-Diacyl-sn-glycerol (1,2-di-(11Z)-octadecenoyl, 18:1(11Z)/18:1(11Z)) + 1-(9Z)-octadecenoyl,2-(11Z)-octadecenoyl-sn-glycerol 3-phosphate -> 1-octadec-9-enoyl-sn-glycerol 3-phosphate + Triacylglycerol (18:1(11Z)/18:1(11Z)/18:1(11Z))  (cytosol)
   Genes: CRv4_Au5.s2.g8928.t1

314. phospholipid: diacylglycerol acyltransferase (18:1(11Z))
   1,2-Diacyl-sn-glycerol (1-(11Z)-octadecenoyl,2-(9Z)-octadecenoyl, 18:1(11Z)/18:1(9Z)) + 1-(9Z)-octadecenoyl,2-(11Z)-octadecenoyl-sn-glycerol 3-phosphate -> 1-octadec-9-enoyl-sn-glycerol 3-phosphate + Triacylglycerol (18:1(11Z)/18:1(9Z)/18:1(11Z))  (cytosol)
   Genes: CRv4_Au5.s2.g8928.t1

315. phospholipid: diacylglycerol acyltransferase (18:1(11Z))
   1,2-Diacyl-sn-glycerol (1-(9Z)-octadecenoyl,2-(11Z)-octadecenoyl, 18:1(9Z)/18:1(11Z)) + 1-(9Z)-octadecenoyl,2-(11Z)-octadecenoyl-sn-glycerol 3-phosphate -> 1-octadec-9-enoyl-sn-glycerol 3-phosphate + Triacylglycerol (18:1(9Z)/18:1(11Z)/18:1(11Z))  (cytosol)
   Genes: CRv4_Au5.s2.g8928.t1

316. phospholipid: diacylglycerol acyltransferase (16:0)
   1,2-Diacyl-sn-glycerol (1,2-di-(11Z)-octadecenoyl, 18:1(11Z)/18:1(11Z)) + 1-(9Z)-octadecenoyl,2-hexadecanoyl-sn-glycerol 3-phosphate -> 1-octadec-9-enoyl-sn-glycerol 3-phosphate + Triacylglycerol (18:1(11Z)/18:1(11Z)/16:0)  (cytosol)
   Genes: CRv4_Au5.s2.g8928.t1

317. phospholipid: diacylglycerol acyltransferase (16:0)
   1,2-Diacyl-sn-glycerol (1-(11Z)-octadecenoyl,2-(9Z)-octadecenoyl, 18:1(11Z)/18:1(9Z)) + 1-(9Z)-octadecenoyl,2-hexadecanoyl-sn-glycerol 3-phosphate -> 1-octadec-9-enoyl-sn-glycerol 3-phosphate + Triacylglycerol (18:1(11Z)/18:1(9Z)/16:0)  (cytosol)
   Genes: CRv4_Au5.s2.g8928.t1

318. phospholipid: diacylglycerol acyltransferase (18:1(11Z))
   1,2-Diacyl-sn-glycerol (1-(9Z)-octadecenoyl,2-(11Z)-octadecenoyl, 18:1(9Z)/18:1(11Z)) + 1-hexadecanoyl,2-(11Z)-octadecenoyl-sn-glycerol 3-phosphate -> 1-hexadecanoyl-sn-glycerol 3-phosphate + Triacylglycerol (18:1(9Z)/18:1(11Z)/18:1(11Z))  (cytosol)
   Genes: CRv4_Au5.s2.g8928.t1

319. phospholipid: diacylglycerol acyltransferase (18:1(11Z))
   1,2-Diacyl-sn-glycerol (1-(9Z)-octadecenoyl,2-(11Z)-octadecenoyl, 18:1(9Z)/18:1(11Z)) + 1-(11Z)-octadecenoyl,2-(11Z)-octadecenoyl-sn-glycerol 3-phosphate -> 1-octadec-11-enoyl-sn-glycerol 3-phosphate + Triacylglycerol (18:1(9Z)/18:1(11Z)/18:1(11Z))  (cytosol)
   Genes: CRv4_Au5.s2.g8928.t1

320. phospholipid: diacylglycerol acyltransferase (16:0)
   1,2-Diacyl-sn-glycerol (1-(11Z)-octadecenoyl,2-(9Z)-octadecenoyl, 18:1(11Z)/18:1(9Z)) + 1-(11Z)-octadecenoyl,2-hexadecanoyl-sn-glycerol 3-phosphate -> 1-octadec-11-enoyl-sn-glycerol 3-phosphate + Triacylglycerol (18:1(11Z)/18:1(9Z)/16:0)  (cytosol)
   Genes: CRv4_Au5.s2.g8928.t1

321. phospholipid: diacylglycerol acyltransferase (18:1(11Z))
   1,2-Diacyl-sn-glycerol (1-(11Z)-octadecenoyl,2-(9Z)-octadecenoyl, 18:1(11Z)/18:1(9Z)) + 1-hexadecanoyl,2-(11Z)-octadecenoyl-sn-glycerol 3-phosphate -> 1-hexadecanoyl-sn-glycerol 3-phosphate + Triacylglycerol (18:1(11Z)/18:1(9Z)/18:1(11Z))  (cytosol)
   Genes: CRv4_Au5.s2.g8928.t1

322. phospholipid: diacylglycerol acyltransferase (18:1(11Z))
   1,2-Diacyl-sn-glycerol (1-(11Z)-octadecenoyl,2-(9Z)-octadecenoyl, 18:1(11Z)/18:1(9Z)) + 1-(11Z)-octadecenoyl,2-(11Z)-octadecenoyl-sn-glycerol 3-phosphate -> 1-octadec-11-enoyl-sn-glycerol 3-phosphate + Triacylglycerol (18:1(11Z)/18:1(9Z)/18:1(11Z))  (cytosol)
   Genes: CRv4_Au5.s2.g8928.t1

323. phospholipid: diacylglycerol acyltransferase (18:1(11Z))
   1,2-Diacyl-sn-glycerol (1,2-di-(11Z)-octadecenoyl, 18:1(11Z)/18:1(11Z)) + 1-(11Z)-octadecenoyl,2-(11Z)-octadecenoyl-sn-glycerol 3-phosphate -> 1-octadec-11-enoyl-sn-glycerol 3-phosphate + Triacylglycerol (18:1(11Z)/18:1(11Z)/18:1(11Z))  (cytosol)
   Genes: CRv4_Au5.s2.g8928.t1

324. phospholipid: diacylglycerol acyltransferase (18:1(11Z))
   1,2-Diacyl-sn-glycerol (1,2-di-(11Z)-octadecenoyl, 18:1(11Z)/18:1(11Z)) + 1-hexadecanoyl,2-(11Z)-octadecenoyl-sn-glycerol 3-phosphate -> 1-hexadecanoyl-sn-glycerol 3-phosphate + Triacylglycerol (18:1(11Z)/18:1(11Z)/18:1(11Z))  (cytosol)
   Genes: CRv4_Au5.s2.g8928.t1

325. glycerol-3-phosphate: acyl-coa acyltransferase (18:0), EC 2.3.1.15
   Glycerol 3-phosphate + octadecanoyl-coa -> 1-octadecanoyl-sn-glycerol 3-phosphate + Coenzyme A  (cytosol)
   Genes: CRv4_Au5.s6.g12863.t1

326. glycerol-3-phosphate: acyl-coa acyltransferase (18:1(9Z))
   Glycerol 3-phosphate + (9Z)-octadecenoyl-coa -> 1-octadec-9-enoyl-sn-glycerol 3-phosphate + Coenzyme A  (cytosol)
   Genes: CRv4_Au5.s6.g12863.t1

327. glycerol-3-phosphate: acyl-coa acyltransferase (18:1(11Z)), EC 2.3.1.15
   Glycerol 3-phosphate + (11Z)-octadecenoyl-coa -> 1-octadec-11-enoyl-sn-glycerol 3-phosphate + Coenzyme A  (cytosol)
   Genes: CRv4_Au5.s6.g12863.t1

328. diacylglycerol kinase (16:0/18:1(11Z))
   1,2-Diacyl-sn-glycerol (1-hexadecanoyl,2-(11Z)-octadecenoyl, 16:0/18:1(11Z)) + ATP -> ADP + H+ + 1-hexadecanoyl,2-(11Z)-octadecenoyl-sn-glycerol 3-phosphate  (cytosol)
   Genes: CRv4_Au5.s7.g13684.t1

329. phospholipid: diacylglycerol acyltransferase (18:1(11Z))
   1,2-Diacyl-sn-glycerol (1-hexadecanoyl,2-(11Z)-octadecenoyl, 16:0/18:1(11Z)) + 1-hexadecanoyl,2-(11Z)-octadecenoyl-sn-glycerol 3-phosphate -> 1-hexadecanoyl-sn-glycerol 3-phosphate + Triacylglycerol (16:0/18:1(11Z)/18:1(11Z))  (cytosol)
   Genes: CRv4_Au5.s2.g8928.t1

330. oleate desaturase (18:0/18:2(9Z,12Z))
   2 Nicotinamide adenine dinucleotide - reduced + O2 + phosphatidylethanolamine (18:0/18:1(9Z)) -> 2 H2O + 2 Nicotinamide adenine dinucleotide + phosphatidylethanolamine (18:0/18:2(9Z,12Z))  (cytosol)
   Genes: CRv4_Au5.s13.g4859.t1 or CRv4_Au5.s13.g4871.t1 or CRv4_Au5.s17.g7267.t1

331. delta5 desaturase (18:0/18:3(5Z,9Z,12Z))
   2 Nicotinamide adenine dinucleotide - reduced + O2 + phosphatidylethanolamine (18:0/18:2(9Z,12Z)) -> 2 H2O + 2 Nicotinamide adenine dinucleotide + phosphatidylethanolamine (18:0/18:3(5Z,9Z,12Z))  (cytosol)
   Genes: CRv4_Au5.s10.g712.t1 or CRv4_Au5.s13.g4871.t1 or CRv4_Au5.s17.g7267.t1

332. linoleate desaturase (18:0/18:4(5Z,9Z,12Z,15Z))
   2 Nicotinamide adenine dinucleotide - reduced + O2 + phosphatidylethanolamine (18:0/18:3(5Z,9Z,12Z)) -> 2 H2O + 2 Nicotinamide adenine dinucleotide + phosphatidylethanolamine (18:0/18:4(5Z,9Z,12Z,15Z))  (cytosol)
   Genes: CRv4_Au5.s1.g1717.t1 or CRv4_Au5.s1.g1718.t1 or CRv4_Au5.s1.g1719.t1 or CRv4_Au5.s13.g4871.t1 or CRv4_Au5.s17.g7267.t1

333. oleate desaturase (18:1(11Z)/18:2(9Z,12Z)) (PE)
   2 Nicotinamide adenine dinucleotide - reduced + O2 + phosphatidylethanolamine (18:1(11Z)/18:1(9Z)) -> 2 H2O + 2 Nicotinamide adenine dinucleotide + phosphatidylethanolamine (18:1(11Z)/18:2(9Z,12Z))  (cytosol)
   Genes: CRv4_Au5.s13.g4859.t1 or CRv4_Au5.s13.g4871.t1 or CRv4_Au5.s17.g7267.t1

334. delta5 desaturase (18:1(11Z)/18:3(5Z,9Z,12Z)) (PE)
   2 Nicotinamide adenine dinucleotide - reduced + O2 + phosphatidylethanolamine (18:1(11Z)/18:2(9Z,12Z)) -> 2 H2O + 2 Nicotinamide adenine dinucleotide + phosphatidylethanolamine (18:1(11Z)/18:3(5Z,9Z,12Z))  (cytosol)
   Genes: CRv4_Au5.s10.g712.t1 or CRv4_Au5.s13.g4871.t1 or CRv4_Au5.s17.g7267.t1

335. linoleate desaturase (18:1(11Z)/18:4(5Z,9Z,12Z,15Z)) (PE)
   2 Nicotinamide adenine dinucleotide - reduced + O2 + phosphatidylethanolamine (18:1(11Z)/18:3(5Z,9Z,12Z)) -> 2 H2O + 2 Nicotinamide adenine dinucleotide + phosphatidylethanolamine (18:1(11Z)/18:4(5Z,9Z,12Z,15Z))  (cytosol)
   Genes: CRv4_Au5.s1.g1717.t1 or CRv4_Au5.s1.g1718.t1 or CRv4_Au5.s1.g1719.t1 or CRv4_Au5.s13.g4871.t1 or CRv4_Au5.s17.g7267.t1

336. oleate desaturase (18:1(9Z)/18:2(9Z,12Z)) (PE)
   2 Nicotinamide adenine dinucleotide - reduced + O2 + phosphatidylethanolamine (18:1(9Z)/18:1(9Z)) -> 2 H2O + 2 Nicotinamide adenine dinucleotide + phosphatidylethanolamine (18:1(9Z)/18:2(9Z,12Z))  (cytosol)
   Genes: CRv4_Au5.s13.g4859.t1 or CRv4_Au5.s13.g4871.t1 or CRv4_Au5.s17.g7267.t1

337. delta5 desaturase (18:1(9Z)/18:3(5Z,9Z,12Z)) (PE)
   2 Nicotinamide adenine dinucleotide - reduced + O2 + phosphatidylethanolamine (18:1(9Z)/18:2(9Z,12Z)) -> 2 H2O + 2 Nicotinamide adenine dinucleotide + phosphatidylethanolamine (18:1(9Z)/18:3(5Z,9Z,12Z))  (cytosol)
   Genes: CRv4_Au5.s10.g712.t1 or CRv4_Au5.s13.g4871.t1 or CRv4_Au5.s17.g7267.t1

338. linoleate desaturase (18:1(9Z)/18:4(5Z,9Z,12Z,15Z)) (PE)
   2 Nicotinamide adenine dinucleotide - reduced + O2 + phosphatidylethanolamine (18:1(9Z)/18:3(5Z,9Z,12Z)) -> 2 H2O + 2 Nicotinamide adenine dinucleotide + phosphatidylethanolamine (18:1(9Z)/18:4(5Z,9Z,12Z,15Z))  (cytosol)
   Genes: CRv4_Au5.s1.g1717.t1 or CRv4_Au5.s1.g1718.t1 or CRv4_Au5.s1.g1719.t1 or CRv4_Au5.s13.g4871.t1 or CRv4_Au5.s17.g7267.t1

339. oleate desaturase (18:2(9Z,12Z)/18:3(5Z,9Z,12Z)) (PE)
   2 Nicotinamide adenine dinucleotide - reduced + O2 + phosphatidylethanolamine (18:1(9Z)/18:3(5Z,9Z,12Z)) -> 2 H2O + 2 Nicotinamide adenine dinucleotide + phosphatidylethanolamine (18:2(9Z,12Z)/18:3(5Z,9Z,12Z))  (cytosol)
   Genes: CRv4_Au5.s13.g4859.t1 or CRv4_Au5.s13.g4871.t1 or CRv4_Au5.s17.g7267.t1

340. sulfolipid 2'-O-acyltransferase (2'-18:3(5,9,12,15)/18:1(11Z)/16:0)
   coniferonyl-coa + Sulfoquinovosyldiacylglycerol (1-(11Z)-octadecenoyl,2-hexadecanoyl, 18:1(11Z)/16:0) -> 2'-O-all-cis-5,9,12,15-octadecatetraenoyl-sulfoquinovosyldiacylglycerol (2'-18:4(5,9,12,15)/18:1(11Z)/16:0) + Coenzyme A  (cytosol)

341. sulfolipid 2'-O-acyltransferase (2'-18:4(5,9,12,15)/18:1(9Z)/16:0)
   coniferonyl-coa + Sulfoquinovosyldiacylglycerol (1-(9Z)-octadecenoyl,2-hexadecanoyl, 18:1(9Z)/16:0) -> 2'-O-all-cis-5,9,12,15-octadecatetraenoyl-sulfoquinovosyldiacylglycerol (2'-18:4(5,9,12,15)/18:1(9Z)/16:0) + Coenzyme A  (cytosol)

342. oleate desaturase (2'-18:4(5Z,9Z,12Z,15Z)/18:2(9Z,12Z)/16:0)
   2'-O-all-cis-5,9,12,15-octadecatetraenoyl-sulfoquinovosyldiacylglycerol (2'-18:4(5,9,12,15)/18:1(9Z)/16:0) + 2 Nicotinamide adenine dinucleotide - reduced + O2 -> 2'-O-all-cis-5,9,12,15-octadecatetraenoyl-sulfoquinovosyldiacylglycerol (2'-18:4(5,9,12,15)/18:2(9Z,12Z)/16:0) + 2 H2O + 2 Nicotinamide adenine dinucleotide  (cytosol)
   Genes: CRv4_Au5.s13.g4859.t1 or CRv4_Au5.s13.g4871.t1 or CRv4_Au5.s17.g7267.t1

343. linoleate desaturase (2'-18:4(5Z,9Z,12Z,15Z)/18:3(9Z,12Z,15Z)/16:0)
   2'-O-all-cis-5,9,12,15-octadecatetraenoyl-sulfoquinovosyldiacylglycerol (2'-18:4(5,9,12,15)/18:2(9Z,12Z)/16:0) + 2 Nicotinamide adenine dinucleotide - reduced + O2 -> 2'-O-all-cis-5,9,12,15-octadecatetraenoyl-sulfoquinovosyldiacylglycerol (2'-18:4(5,9,12,15)/18:3(9Z,12Z,15Z)/16:0) + 2 H2O + 2 Nicotinamide adenine dinucleotide  (cytosol)
   Genes: CRv4_Au5.s1.g1717.t1 or CRv4_Au5.s1.g1718.t1 or CRv4_Au5.s1.g1719.t1 or CRv4_Au5.s13.g4871.t1 or CRv4_Au5.s17.g7267.t1

344. sulfolipid 2'-O-acyltransferase (2'-18:3(5,9,12)/18:1(11Z)/16:0)
   pinolenyl-coa + Sulfoquinovosyldiacylglycerol (1-(11Z)-octadecenoyl,2-hexadecanoyl, 18:1(11Z)/16:0) -> 2'-O-all-cis-5,9,12-octadecatrienoyl-sulfoquinovosyldiacylglycerol (2'-18:3(5,9,12)/18:1(11Z)/16:0) + Coenzyme A  (cytosol)

345. sulfolipid 2'-O-acyltransferase (2'-18:3(5,9,12)/18:1(9Z)/16:0)
   pinolenyl-coa + Sulfoquinovosyldiacylglycerol (1-(9Z)-octadecenoyl,2-hexadecanoyl, 18:1(9Z)/16:0) -> 2'-O-all-cis-5,9,12-octadecatrienoyl-sulfoquinovosyldiacylglycerol (2'-18:3(5,9,12)/18:1(9Z)/16:0) + Coenzyme A  (cytosol)

346. oleate desaturase (2'-18:3(5Z,9Z,12Z)/18:2(9Z,12Z)/16:0)
   2'-O-all-cis-5,9,12-octadecatrienoyl-sulfoquinovosyldiacylglycerol (2'-18:3(5,9,12)/18:1(9Z)/16:0) + 2 Nicotinamide adenine dinucleotide - reduced + O2 -> 2'-O-all-cis-5,9,12-octadecatrienoyl-sulfoquinovosyldiacylglycerol (2'-18:3(5,9,12)/18:2(9Z,12Z)/16:0) + 2 H2O + 2 Nicotinamide adenine dinucleotide  (cytosol)
   Genes: CRv4_Au5.s13.g4859.t1 or CRv4_Au5.s13.g4871.t1 or CRv4_Au5.s17.g7267.t1

347. linoleate desaturase (2'-18:3(5Z,9Z,12Z)/18:3(9Z,12Z,15Z)/16:0)
   2'-O-all-cis-5,9,12-octadecatrienoyl-sulfoquinovosyldiacylglycerol (2'-18:3(5,9,12)/18:2(9Z,12Z)/16:0) + 2 Nicotinamide adenine dinucleotide - reduced + O2 -> 2'-O-all-cis-5,9,12-octadecatrienoyl-sulfoquinovosyldiacylglycerol (2'-18:3(5,9,12)/18:3(9Z,12Z,15Z)/16:0) + 2 H2O + 2 Nicotinamide adenine dinucleotide  (cytosol)
   Genes: CRv4_Au5.s1.g1717.t1 or CRv4_Au5.s1.g1718.t1 or CRv4_Au5.s1.g1719.t1 or CRv4_Au5.s13.g4871.t1 or CRv4_Au5.s17.g7267.t1

348. UDP-sulfoquinovose synthase, EC 3.13.1.1
   HSO3- + UDP-glucose -> H2O + UDP-6-sulfoquinovose  (chloroplast)
   Genes: CRv4_Au5.s16.g6190.t1

Subsystem: Glycerolipid metabolism